(3R)-((2,3-dihydro-5-methyl-3-((4-morpholinyl)methyl)pyrrolo-(1,2,3-de)-1,4-benzoxazin-6-yl)(1-naphthalenyl))methanone
Cricetulus griseus, Comparative Toxicogenomics Database, MeSH C070417

(3R)-((2,3-dihydro-5-methyl-3-((4-morpholinyl)methyl)pyrrolo-(1,2,3-de)-1,4-benzoxazin-6-yl)(1-naphthalenyl))methanone results in increased activity of protein:
- TRPA1 (PMID 18234885)

Effects on cell and tissue processes:
- (3R)-((2,3-dihydro-5-methyl-3-((4-morpholinyl)methyl)pyrrolo-(1,2,3-de)-1,4-benzoxazin-6-yl)(1-naphthalenyl))methanone affects cellular calcium ion homeostasis, in CHO Cells, Intracellular Space (PMID 26398720)
